Purine biosynthesis: synthesis of IMP
Regulation of mammalian nucleotide metabolism and biosynthesis. Andrew N. Lane, et al. Nucleic Acids Res. 2015 Feb 27;43(4):2466-2485. PMC4344498, F3

Purine biosynthesis: synthesis of IMP. Various atoms of the purine ring originate from different sources, i.e. N3, N9 derive from the amido group of Gln (blue), N7, C5, C4 derive from Gly (green), C6 from CO2 (black), N1 from the amino group of Asp (red) and C2, C8 from N10formyl-tetrahydrofolate. Enzyme names: (1) glutamine phosphoribosylpyrophosphate amidotransferase (PPAT); (2) glycinamide ribotide synthase (GART); (3) glycinamide ribotide transformylase (GART); (4) formylglycinamide synthase (PFAS); (5) aminoimidazole ribotide synthase (GART); (6) aminoimidazole ribotide carboxylase (PAICS); (7) succinylaminoimidazolecarboxamide ribotide synthase (PAICS); (8) adenylosuccinate lyase (ADSL); (9) aminoimidazole carboxamide ribotide transformylase (ATIC); (10) IMP cyclohydrolase (ATIC). IMP is the common precursor of AMP and GMP. The pathway from IMP to GMP and AMP are shown in Supplementary Figure S2.
